MNXR121764: reaction in the MetaNetX namespace

Reaction: a reduced two electron carrier + 2-dehydrolubimin = lubimin + Acceptor
Not balanced or not checked.

The same reaction in each source database:
- MetaCyc RXN-4844: lubimin + an oxidized electron carrier <= 2-dehydrolubimin + a reduced two electron carrier
- ModelSEED rxn46926: Lubimin + Acceptor = 2-dehydrolubimin + Donor-H2
